hsa-miR-558
Rattus norvegicus, miRTarBase

Content: experimentally tested microRNA to target interactions; genes are those of the organism named

Repressed targets with strong evidence (1):
- Ptgs2 (prostaglandin-endoperoxide synthase 2): Luciferase reporter assay; PMID 23611898
